Organism: Homo sapiens

Complexes listed under this subunit:
1. [this subunit] x4 [PDB; PDB:2qmr]
2. BAP1, [this subunit] [PDB; PDB:7vpw]
3. HNRNPD, [this subunit] [PDB; PDB:2z5n]
4. HNRNPH2, [this subunit] [PDB; PDB:8sgh]
5. HNRNPM x2, [this subunit] x2 [PDB; PDB:2ot8]
6. FUS x2, [this subunit] x2 [PDB; PDB:5yvh, PDB:7cyl, PDB:4fdd, PDB:5yvg, PDB:4fq3, PDB:5yvi]
7. HT_SC_Cluster102: TNPO2, KDELR3, KDELR1, KDELR2, ZC3H14, GBF1, [this subunit], TNPO3 [Compleat]

Subunit: TNPO1